Organism: Homo sapiens
EC: 2.7.7.4; 2.7.1.25

Reactions catalysed:
Adenosine triphosphate + Adenosine phosphosulfate => Adenosine diphosphate + Phosphoadenosine phosphosulfate
Adenosine triphosphate + Sulfate => Adenosine phosphosulfate + Pyrophosphate
Selenic acid => Adenylylselenate

Function:
Bifunctional enzyme with both ATP sulfurylase and APS kinase activity, which mediates two steps in the sulfate activation pathway. The first step is the transfer of a sulfate group to ATP to yield adenosine 5'-phosphosulfate (APS), and the second step is the transfer of a phosphate group from ATP to APS yielding 3'-phosphoadenylylsulfate (PAPS: activated sulfate donor used by sulfotransferase). In mammals, PAPS is the sole source of sulfate; APS appears to be only an intermediate in the sulfate-activation pathway. May have a important role in skeletogenesis during postnatal growth (By similarity).

Enzyme or complex: Bifunctional 3'-phosphoadenosine 5'-phosphosulfate synthase 2 (PAPSS2, UniProt O95340)